Regulator: FAM50A (family with sequence similarity 50 member A)
Species: Homo sapiens
Database: CollecTRI2
Regulator class: candidate transcription cofactor
Content: signed links from curated resources and from text mining of abstracts (ExTRI2); counts in brackets are statements of an increase or a decrease

Activated targets (3):
- AMBN (ameloblastin): ExTRI2 (2 up, 0 down); PMID 28574578
- ENAM (enamelin): ExTRI2; PMID 28574578
- MMP13 (matrix metallopeptidase 13): ExTRI2; PMID 37150786

Repressed targets (2):
- IFNB1 (interferon beta 1): ExTRI2; PMID 37393403
- IL6 (interleukin 6): ExTRI2; PMID 37393403
